Pathway: protein lipoylation via endogenous pathway
Organism: Staphylococcus epidermidis (strain ATCC 12228 / FDA PCI 1200)

Class: Protein modification

Sub-pathway: protein N(6)-(lipoyl)lysine from octanoyl-[acyl-carrier-protein]
Member: Lipoyl synthase, gene lipA (SE_0617), UniProt Q8CPW4, EC 2.8.1.8
  [[Fe-S] cluster scaffold protein carrying a second [4Fe-4S](2+) cluster] + N(6)-octanoyl-L-lysyl-[protein] + 2 oxidized [2Fe-2S]-[ferredoxin] + 2 S-adenosyl-L-methionine + 4 H(+) = [[Fe-S] cluster scaffold protein] + N(6)-[(R)-dihydrolipoyl]-L-lysyl-[protein] + 4 Fe(3+) + 2 hydrogen sulfide + 2 5'-deoxyadenosine + 2 L-methionine + 2 reduced [2Fe-2S]-[ferredoxin] [RHEA:16585]
  Cofactors: [4Fe-4S] cluster
  Location: Cytoplasm
  Function: Catalyzes the radical-mediated insertion of two sulfur atoms into the C-6 and C-8 positions of the octanoyl moiety bound to the lipoyl domains of lipoate-dependent enzymes, thereby converting the octanoylated domains into lipoylated derivatives.
  Evidence for the pathway: by sequence model
